Molecular mechanism of prevention of hepatic inflammation and injury by camel milk
Non-Bovine Milk as Functional Foods with Focus on Their Antioxidant and Anti-Inflammatory Bioactivities. Yan Li, et al. Antioxidants (Basel). 2025 Jul;14(7). PMC12291644, F3

Molecular mechanism of prevention of hepatic inflammation and injury by camel milk. This figure illustrates how camel whey protein protects hepatocytes by blocking inflammation and apoptosis pathways. The diagram shows a liver cell where HMGB1 molecules normally bind to RAGE receptors, activating the NLRP3 inflammasome complex. This activation triggers two harmful responses: Caspase-1 converts Pro-IL-1β to mature IL-1β (promoting inflammation), and Caspase-3 activation leads to cell death. However, camel whey protein intervenes by inhibiting HMGB1 activity, as shown by the red inhibition arrow and X marks throughout the pathway. This blockade prevents both inflammatory cytokine production and apoptosis, demonstrating camel whey protein’s potential as a liver-protective therapeutic agent that simultaneously targets multiple pathological processes. The figure is adopted based on findings of Du et al. [157,158,159]

Possible Homo sapiens genes, matched automatically to the figure's text: CTAG2, AGER, MOK, HMGB1, NLRP3, IL1A, IL1B
